Chorismate biosynthesis in Bifidobacterium longum (strain NCC 2705)

Class: Metabolic intermediate biosynthesis

Sub-pathway: chorismate from D-erythrose 4-phosphate and phosphoenolpyruvate
Step 2 of 7: Bifunctional shikimate kinase/3-dehydroquinate synthase, gene aroB (BL0877), UniProt Q8G5X4, EC 2.7.1.71, 4.2.3.4
  7-phospho-2-dehydro-3-deoxy-D-arabino-heptonate = 3-dehydroquinate + phosphate [RHEA:21968]
  shikimate + ATP = 3-phosphoshikimate + ADP + H(+) [RHEA:13121]
  Cofactors: NAD(+), a divalent metal cation
  Location: Cytoplasm
Step 5 of 7: Bifunctional shikimate kinase/3-dehydroquinate synthase, gene aroB (BL0877), UniProt Q8G5X4, EC 2.7.1.71, 4.2.3.4
  7-phospho-2-dehydro-3-deoxy-D-arabino-heptonate = 3-dehydroquinate + phosphate [RHEA:21968]
  shikimate + ATP = 3-phosphoshikimate + ADP + H(+) [RHEA:13121]
  Cofactors: NAD(+), a divalent metal cation
  Location: Cytoplasm
Step 7 of 7: Chorismate synthase, gene aroC (BL0878), UniProt Q8G5X3, EC 4.2.3.5
  5-O-(1-carboxyvinyl)-3-phosphoshikimate = chorismate + phosphate [RHEA:21020]
  Cofactors: FMNH2
  Function: Catalyzes the anti-1,4-elimination of the C-3 phosphate and the C-6 proR hydrogen from 5-enolpyruvylshikimate-3-phosphate (EPSP) to yield chorismate, which is the branch point compound that serves as the starting substrate for the three terminal pathways of aromatic amino acid biosynthesis. This reaction introduces a second double bond into the aromatic ring system.
  Evidence for the pathway: by sequence model
